MNXR186626: reaction in the MetaNetX namespace

Reaction: a salicyl-N-threonyl-[PmsG non-ribosomal peptide synthase protein] (MNXM744043) = a salicylmethyloxazolinyl-[PmsG non-ribosomal peptide synthase] (MNXM744044) + H2O (WATER)
Mass and charge balanced.
Compounds:
- a salicyl-N-threonyl-[PmsG non-ribosomal peptide synthase protein] (MNXM744043; metacycM:Salicyl-threonyl-PmsG), C25H36N4O12PS*2, charge -1, SMILES [*]N[C@@H](COP(=O)([O-])OCC(C)(C)[C@@H](O)C(=O)NCCC(=O)NCCSC(=O)[C@@H](NC(=O)C1=CC=CC=C1O)[C@@H](C)O)C([*])=O
- a salicylmethyloxazolinyl-[PmsG non-ribosomal peptide synthase] (MNXM744044; metacycM:Salicylmethyloxazolinyl-PmsG), C25H34N4O11PS*2, charge -1, SMILES [*]N[C@@H](COP(=O)([O-])OCC(C)(C)[C@@H](O)C(=O)NCCC(=O)NCCSC(=O)[C@H]1N=C(C2=CC=CC=C2O)O[C@@H]1C)C([*])=O
- H2O (WATER; mnx:WATER), H2O, charge 0, SMILES [H]O[H]
EC numbers: 3.3.2

The same reaction in each source database:
- MetaCyc RXN-19437: a salicyl-N-threonyl-[PmsG non-ribosomal peptide synthase protein] => a salicylmethyloxazolinyl-[PmsG non-ribosomal peptide synthase] + H2O
- ModelSEED rxn45991: Salicyl-threonyl-PmsG = H2O + Salicylmethyloxazolinyl-PmsG
